Histone-lysine N-methyltransferase SETD8 (gene SETD8, UniProt Q2YDJ8, BMDBP00398)

Organism: Bos taurus
Type: enzyme
EC: 2.1.1.-, 2.1.1.361
General function: Involved in histone-lysine N-methyltransferase activity
Specific function: Histone methyltransferase that specifically monomethylates 'Lys-20' of histone H4. H4 'Lys-20' monomethylation is enriched during mitosis and represents a specific tag for epigenetic transcriptional repression. Mainly functions in euchromatin regions, thereby playing a central role in the silencing of euchromatic genes. Required for cell proliferation, probably by contributing to the maintenance of proper higher order structure of DNA during mitosis. Involved in chromosome condensation and proper cytokinesis. Nucleosomes are preferred as substrate compared to free histones

Associated metabolites
L-Lysine; S-Adenosylhomocysteine; S-Adenosylmethionine